The Phosphonium Borane Anion Transporter (PBAT) Family (TC 2.B.58)

Transporter Classification Database family. Class 2: Electrochemical Potential-driven Transporters; subclass 2.B: Nonribosomally synthesized porters.

The Phosphonium Borane Anion Transporter (PBAT) Family In order to synthesize selective transmembrane anion transporters, a series of phosphonium boranes of general formula [p-RPh2 P(C6 H4 )BMes2 ]+ were synthesized and evaluated (Park and Gabbaï 2020). Variation of the R group appended to the phosphorus atom determines the lipophilicity of these compounds, their Lewis acidity, and their transport activities. Anion transport experiments in POPC-based large unilamellar vesicles showed that these main-group cations are highly selective for fluoride anions, which are transported more than 20 times faster than the chloride anion. Finally, this work shows that the anion transport properties of these compounds are extremely sensitive to steric crowding about the boron atom, pointing to the crucial involvement of the Group 13 element as the anion binding site (Park and Gabbaï 2020).